Fosmanogepix (USAN/INN)
KEGG drug D11694

[Properties]
* Formula: C22H21N4O6P
* Exact mass: 468.1199
* Mol weight: 468.40

[Efficacy]
* Antifungal, Protein biosynthesis inhibitor

[Targets]
* PIGW

[Pathways of the targets]
* Glycosylphosphatidylinositol (GPI)-anchor biosynthesis (ko00563)

[Comment]
* Treatment of invasive fungal infections

[Cross-references]
* CAS: 2091769-17-2
* PubChem: 405226560
